LINC01354 and Wnt/beta-catenin signaling pathway
LINC01354 interacting with hnRNP-D contributes to the proliferation and metastasis in colorectal cancer through activating Wnt/β-catenin signaling pathway. Jing Li, et al. J Exp Clin Cancer Res. 2019;38:161. PMC6463672, F8

LINC01354 interacting with hnRNP-D contributes to the proliferation and metastasis via activating Wnt/β-catenin signaling pathway. Schematic representation of LINC01354 in colorectal cancer

Automatic matches of the figure's words to Homo sapiens gene names (unchecked): LINC01354, HNRNPD, CTNNB1, TCF4, MMP7
